Organism: Mus musculus
Source: CORUM 5.0

Subunits:
1. Tyr
2. Tyrp1

Complex: Tyr-Tyrp1 complex